CPNE2 (copine II)
Signalling relations curated in SPIKE. Organism: Homo sapiens.

- Interacts with: BCOR (IP) [PMID 16713569]